Organism: Mus musculus
Source: iPTMnet
Note: the organism is that of the substrates

Substrates (phosphorylation sites) (2):
- Akt1 (Akt serine/threonine kinase 1): S473 (RLIMS-P); PMID 28209968
- Pdx1 (pancreatic and duodenal homeobox 1): T11 (SIGNOR); PMID 16166097

Enzyme: Prkdc
